Relations of Homo sapiens RPS12P29 in Comparative Toxicogenomics Database, through Pathway Commons

RPS12P29 is affected by chloropicrin [PMID 26352163].